DVU2934 regulon
Desulfovibrio vulgaris str. Miyazaki F, RegPrecise 3

Regulator family: Fis
Regulator locus tag: DvMF_1461
Regulog: DVU2934 - Desulfovibrionales
Regulator type: Transcription factor
Regulation mode: activator
Size: 1 genes in 1 operons
Method: comparative genomics reconstruction; positions are relative to the first gene's start codon

Regulated operons:
- lpxC. Sites: TGTGTGTTTTCCACA at -162 (score 4.6); TGTGTTTTCCACACC at -160 (score 3.5); TGCGCAAAAGCCACA at -134 (score 3.9); TGCGTGAAACACACA at -115 (score 4.3). Genes: lpxC (DvMF_1446): UDP-3-0-acyl N-acetylglucosamine deacetylase.
